Complex: hNURF complex
Species: Homo sapiens
Database: CORUM
Description: NURF is a member of the ISWI-containing chromatin remodeling complexes.
Functions: nucleus; DNA topological change; regulation of DNA-templated transcription; neurogenesis; neuron differentiation; generation of neurons; chromosome organization; regulation of RNA biosynthetic process
Purification: molecular sieving; ion exchange chromatography
Reference: PMID 14609955

Subunits (4):
- SMARCA1 (SNF2 related chromatin remodeling ATPase 1): Probable global transcription activator SNF2L1
- RBBP4 (RB binding protein 4, chromatin remodeling factor): Histone-binding protein RBBP4
- RBBP7 (RB binding protein 7, chromatin remodeling factor): Histone-binding protein RBBP7
- BPTF (bromodomain PHD finger transcription factor): Nucleosome-remodeling factor subunit BPTF
